Receptors in Relation to Plaques and Tangles in Alzheimer’s Disease Pathology
Role of Receptors in Relation to Plaques and Tangles in Alzheimer’s Disease Pathology. Kavita Sharma, et al. Int J Mol Sci. 2021 Dec;22(23):12987. PMC8657621, F6

The AMY3 is a heterodimeric complex of calcitonin receptor and receptor activity modifying protein 3. In AD, Amyloid β (Aβ) peptide activates AMY3 subtype receptors by promoting multiple intracellular signaling pathways which is demonstrated in the above figure. The interaction of Human amylin (hAmylin) and Aβ together leads to activation AMY3. The activation of AMY3 stimulates G-Protein Gαs which further control the adenylate cyclase (AC), followed by an increase in cellular cAMP. Binding of cAMP to the PKA regulatory subunits (R2) induces dissociation of the tetrameric PKA holoenzyme, resulting in activation of PKA catalytic subunits. cAMP-activated PKA is involved in the regulation of Erk1/2 activities. The triggering of the ERK1/2 pathway may cause uneven distribution of Ca2+ trigger the dysfunction of the endoplasmic reticulum (ER) and mitochondria and result in cell death. In addition, cAMP stimulates Akt which further leads to transcription factor cFos expression. Created with BioRender.com.
